CSNK2A1: innate immunity interactions
Curated in InnateDB. Organism: Homo sapiens.

- APP physically associates with CSNK2A1 (physical association). protein array, PMID 21832049
- CSNK2A1 phosphorylates VDR (phosphorylation reaction; VDR as enzyme, CSNK2A1 as enzyme). protein kinase assay, fibroblast, kidney, PMID 8622969
- PIN1 physically associates with CSNK2A1 (physical association). pull down, epithelial cell, osteosarcoma cell line, PMID 11940573
- RNF2 (RING1B) physically associates with CSNK2A1 (physical association). coimmunoprecipitation, epithelial cell, prostate gland, PMID 24457600